CLDN3 (claudin 3)
Signalling relations curated in SPIKE. Organism: Homo sapiens.

- Interacts with: CLDN1 (IP) [PMID 16189514]